Curated chemical-gene interactions, Comparative Toxicogenomics Database
Organism: Homo sapiens

Interactions in context:
- the compound binds to and results in increased activity of CNR1 protein (PMID 29963207)
- the compound binds to and results in increased activity of CNR2 protein (PMID 29963207)

Compound: ADB-FUBINACA (MeSH C000613078)
